Relations of Homo sapiens IGHE in Comparative Toxicogenomics Database, through Pathway Commons
Gene-to-gene relations here were derived automatically, often by joining two papers through a shared chemical. They need not mean that one gene acts on the other.

IGHE has its expression controlled by IL4.
IGHE is affected by N-[2-(4-bromocinnamylamino)ethyl]isoquinoline-5-sulfonamide [PMID 12230500]; bucladesine [PMID 12230500]; ketoconazole [PMID 12230500]; phenanthrene [PMID 9070347]; prostaglandin E2 [PMID 15788148].